Organism: Mus musculus
Source: TRRUST v2
Content: regulatory links found by sentence-based text mining and checked by hand

Activated targets (3):
- Igf2 (insulin-like growth factor 2): PMID 11888928
- Mpl (Mpl proto-oncogene, thrombopoietin receptor): PMID 21263445
- Sftpc (surfactant associated protein C): PMID 17618602

Transcription factor: Plagl2 (pleiomorphic adenoma gene-like 2)
